4-nitrobenzylthioinosine
Rattus norvegicus, Comparative Toxicogenomics Database, MeSH C001789

Interactions in context:
- 1,3-dipropyl-8-cyclopentylxanthine inhibits the reaction [[9-(2-hydroxy-3-nonyl)adenine co-treated with 4-nitrobenzylthioinosine] inhibits the reaction [Phenylephrine results in increased expression of NPPA mRNA]] (PMID 19966059)
- 2,3-diethyl-4,5-dipropyl-6-phenylpyridine-3-thiocarboxylate-5-carboxylate inhibits the reaction [[9-(2-hydroxy-3-nonyl)adenine co-treated with 4-nitrobenzylthioinosine] inhibits the reaction [Phenylephrine results in increased expression of NPPA mRNA]] (PMID 19966059)
- 8-(3-chlorostyryl)caffeine inhibits the reaction [[9-(2-hydroxy-3-nonyl)adenine co-treated with 4-nitrobenzylthioinosine] inhibits the reaction [Phenylephrine results in increased expression of NPPA mRNA]] (PMID 19966059)
- 8-(4-sulfophenyl)theophylline inhibits the reaction [[9-(2-hydroxy-3-nonyl)adenine co-treated with 4-nitrobenzylthioinosine] inhibits the reaction [Phenylephrine results in increased expression of NPPA mRNA]] (PMID 19966059)
- [9-(2-hydroxy-3-nonyl)adenine co-treated with 4-nitrobenzylthioinosine] inhibits the reaction [Phenylephrine results in increased expression of NPPA mRNA] (PMID 19966059)
- 4-nitrobenzylthioinosine inhibits the reaction [SLC29A1 protein results in increased uptake of Uridine] (PMID 9353301)
